Pathway figure: Mutated KIT Tyrosine Kinase as a Novel Molecular Target in Acute Myeloid Leukemia
Paper: Mutated KIT Tyrosine Kinase as a Novel Molecular Target in Acute Myeloid Leukemia. Seiichiro Katagiri, et al. Int J Mol Sci. 2022 May;23(9):4694. PMC9103326, F1

Caption: (A) Schematic representation of the structure of KIT. (B) The homodimeric state of KIT brought about by SCF binding and stabilized by interactions between immunoglobulin-like domains. (C) Signaling pathways involving KIT. The MAPK pathway, JAK/STAT pathway, P13K pathway, and Src family kinase pathway are shown as orange, yellow, green, and blue lines, respectively.
